Hypk (MGI:MGI:1914943)
Organism: Mus musculus
Type: Gene Ontology causal activity model

Annotated activities:
- Hypk has protein binding; input Htt [physical interaction: PMID 25446099]
Other statements:
- Hypk (located in cytoplasm) [direct assay: PMID 25446099]